Reaction: Abietal + [Reduced NADPH---hemoprotein reductase] + Oxygen <=> Abietate + [Oxidized NADPH---hemoprotein reductase] + H2O
KEGG reaction R12123

## Equation
Abietal + [Reduced NADPH---hemoprotein reductase] + Oxygen <=> Abietate + [Oxidized NADPH---hemoprotein reductase] + H2O

## Compounds
  H2O (C00001, H2O)
  Oxygen (C00007, O2)
  [Reduced NADPH---hemoprotein reductase] (C03024)
  [Oxidized NADPH---hemoprotein reductase] (C03161)
  Abietate (C06087, C20H30O2)
  Abietal (C11887, C20H30O)

## Substrate-product pairs
  Abietate / Abietal (RC01563)

## Pathways
  Diterpenoid biosynthesis (map00904)
  Biosynthesis of secondary metabolites (map01110)

## Enzymes
  abieta-7,13-dien-18-ol hydroxylase (EC 1.14.14.145)

## Orthologs
  abieta-7,13-dien-18-ol hydroxylase (CYP720B, PTAO, K14040)

## Comment
  the last step of three-step reaction (see R12122, R10077+R10078+R12123)
